A compound

[Properties]
Formula: C30H46O8
Exact mass: 534.3193
Mol weight: 534.68

[Classification]
Phytochemical compounds > Terpenoids > Steroids > Cardanolide
Glycosides > O-glycosides > Cardiac glycosides

The compound described above: Divostroside
KEGG compound C08864
Also called: Sarmentogenin 3-O-alpha-L-diginoside

[Cross-references]
CAS: 76704-78-4
PubChem: 11057
KNApSAcK: C00003620
NIKKAJI: J74.574J
